# LLGL2
Type: protein
Organism: Homo sapiens
Identifier: Q6P1M3
Protein name: LLGL scribble cell polarity complex component 2

Curated causal relations that act on it:
- PRKCI (Protein kinase C iota type) up-regulates the activity of LLGL2 by phosphorylation at Ser653 (LKKSLRQsFRRMRRS).
  Evidence (PMID 12725730; Canis lupus familiaris, MDCK cell): This finding indicates that both mLgl-2 and mLgl-1 are phosphorylated in vivo in an aPKC lambda activity-dependent manner.